Pathway: glycogen biosynthesis
Organism: Streptococcus equi subsp. zooepidemicus (strain H70)

Class: Glycan biosynthesis

Member: Glycogen synthase, gene glgA (SZO_11710), UniProt C0MH77, EC 2.4.1.21
  [(1->4)-alpha-D-glucosyl](n) + ADP-alpha-D-glucose = [(1->4)-alpha-D-glucosyl](n+1) + ADP + H(+) [RHEA:18189]
  Function: Synthesizes alpha-1,4-glucan chains using ADP-glucose.
  Evidence for the pathway: by sequence model
Member: Glucose-1-phosphate adenylyltransferase, gene glgC (SZO_11730), UniProt C0MH79, EC 2.7.7.27
  alpha-D-glucose 1-phosphate + ATP + H(+) = ADP-alpha-D-glucose + diphosphate [RHEA:12120]
  Function: Involved in the biosynthesis of ADP-glucose, a building block required for the elongation reactions to produce glycogen. Catalyzes the reaction between ATP and alpha-D-glucose 1-phosphate (G1P) to produce pyrophosphate and ADP-Glc.
  Evidence for the pathway: by sequence model
